Text mining of the figure suggests these Homo sapiens genes: APRT, MFAP1, NT5C2, ITIH4, USP9X

Caption: Alterations in folate cycle and methionine cycle with gp120 treatment. Folate cycle and methionine cycle pathway with metabolites that are upregulated (green) and downregulated (red) in LUHMES treated with gp120 compared to control cells. Graphs show changes in folate and methionine cycle metabolites, as well as purine synthesis pathway metabolites in control and gp120-treated LUHMES. Bar graphs black bars are control samples, gray bars are gp120 treated samples (*p < 0.05, **p < 0.01).
Paper: Metabolic Reprogramming in HIV-Associated Neurocognitive Disorders. Charles N. S. Allen, et al. Front Cell Neurosci. 2022;16:812887. PMC8997587, F4
Pathway figure: Metabolic Reprogramming in HIV-Associated Neurocognitive Disorders
